3 reactions in ModelSEED biochemistry, ordered through shared intermediates.

1. H+ + L-Dopa => CO2 + Dopamine
  3,4-Dihydroxy-L-phenylalanine carboxy-lyase, rxn01499; EC 4.1.1.25, 4.1.1.28
2. S-Adenosyl-L-methionine + Dopamine <=> S-Adenosyl-homocysteine + H+ + 3-Methoxytyramine
  S-Adenosyl-L-methionine:catechol O-methyltransferase, rxn02994; EC 2.1.1.6
3. 3-Methoxytyramine + Betalamic acid <=> H2O + 3-Methoxytyramine-betaxanthin
  R08831, rxn15811

Name of this MetaCyc pathway: betaxanthin biosynthesis
Classes: Betalaine Alkaloid Biosynthesis; Alkaloid Biosynthesis; Nitrogen-Containing Secondary Compound Biosynthesis; Secondary Metabolite Biosynthesis
Contained in: superpathway of betalain biosynthesis